MNXR166754: epoxyqueuosine reductase

Reaction: AH2 (MNXM1105763) + epoxyqueuosine(34) in tRNA (MNXM1563411) = queuosine(34) in tRNA (MNXM1563408) + A (MNXM35) + H2O (WATER)
Not balanced or not checked.
Compounds:
- AH2 (MNXM1105763; chebi:17499), H4*, charge 0, SMILES [H][*]([H])([H])[H]
- epoxyqueuosine(34) in tRNA (MNXM1563411; rheaG:18582)
- queuosine(34) in tRNA (MNXM1563408; rheaG:18571)
- A (MNXM35; chebi:13193), H4*, charge 0, SMILES [H][*]([H])([H])[H]
- H2O (WATER; mnx:WATER), H2O, charge 0, SMILES [H]O[H]
EC numbers: 1.17.99.6 (epoxyqueuosine reductase)

The same reaction in each source database:
- Rhea 32159: epoxyqueuosine(34) in tRNA + AH2 = queuosine(34) in tRNA + A + H2O
